IscR regulon
Edwardsiella tarda EIB202, RegPrecise 3

Biological process: Iron-sulfur cluster biogenesis
Effector: Iron-sulfur cluster redox state
Regulator family: Rrf2
Regulator locus tag: ETAE_2816
Regulog: IscR - Enterobacteriales
Regulator type: Transcription factor
Regulation mode: activator (repressor)
Size: 10 genes in 3 operons
Method: comparative genomics reconstruction; positions are relative to the first gene's start codon

Regulated operons:
Operon iscR-iscS-iscU-iscA-hscB-hscA-fdx-yfhJ
  Sites: ATACCTGACTAAAATAGTAGGATAA at -114 (score 5.7); ATAGTTGACTGAAATAGTCAGGAAT at -89 (score 6.6)
  iscR (ETAE_2816): Iron-sulfur cluster regulator IscR
  iscS (ETAE_2815): Cysteine desulfurase (EC 2.8.1.7), IscS subfamily
  iscU (ETAE_2814): Iron-sulfur cluster assembly scaffold protein IscU
  iscA (ETAE_2813): Iron binding protein IscA for iron-sulfur cluster assembly
  hscB (ETAE_2812): co-chaperone protein HscB
  hscA (ETAE_2811): Chaperone protein HscA
  fdx (ETAE_2810): ferredoxin, 2Fe-2S type, ISC system
  yfhJ (ETAE_2809): putative Fe-S cluster assembly protein
Operon erpA
  Site: ATACTTGAATGGATTACTCGGGTAT at -99 (score 5.8)
  erpA (ETAE_2776): ErpA, essential respiratory protein A / probable iron binding protein from the HesB_IscA_SufA family
Operon nfuA
  Site: ATAACCGACCGGAGAAGTCAACTAT at -37 (score 5.9)
  nfuA (ETAE_3288): NfuA Fe-S protein maturation
